LONRF3 (Homo sapiens): relations recorded in Comparative Toxicogenomics Database
Gene-to-gene relations here were derived automatically, often by joining two papers through a shared chemical. They need not mean that one gene acts on the other.

LONRF3 has its expression controlled by NOG [PMID 27188386].
LONRF3 is affected by 17beta-estradiol [PMID 23019147, 31614463, 32622090]; BKM120 [PMID 36139627]; CGP 52608 [PMID 28238834]; N(alpha)-methyl-L-tryptophan [PMID 31054353]; Resveratrol [PMID 23557933]; aflatoxin B1 [PMID 19770486, 27153756]; aristolochic acid A [PMID 33212167]; arsenite(3-) [PMID 23974009]; benzo[a]pyrene [PMID 26238291, 27901495]; butanal [PMID 26079696]; cisplatin [PMID 27392435]; copper(II) sulfate [PMID 19549813]; cyclosporin A [PMID 25562108]; dorsomorphin [PMID 27188386]; entinostat [PMID 27188386]; leflunomide [PMID 28988120]; methylarsonous acid [PMID 23487506]; methylmercury chloride [PMID 28001369]; p-chloromercuribenzoic acid [PMID 26272509, 27188386]; phenobarbital [PMID 19159669, 23091169]; propanal [PMID 26079696]; silicon dioxide [PMID 25895662]; sotorasib [PMID 36139627]; trametinib [PMID 36139627]; trichostatin A [PMID 24935251].
LONRF3 is affected by valproic acid [PMID 23179753, 24935251, 25192806, 27188386, 28001369, 29154799]; vorinostat [PMID 27188386].
LONRF3 is in a complex with RORA.